Schematic representation of the flavonoid biosynthetic pathway
Characterization of UGT716A1 as a Multi-substrate UDP:Flavonoid Glucosyltransferase Gene in Ginkgo biloba. Xiaojia Su, et al. Front Plant Sci. 2017;8:2085. PMC5725826, F1

Schematic representation of the flavonoid biosynthetic pathway. PAL (L-phenylalanine ammonia-lyase); C4H (cinnamate 4-hydroxylase); 4CL (4-coumarate: Coenzyme-A ligase); CHS (chalcone synthase); CHI (chalcone isomerase); F3H (flavanone 3-hydroxylase); F3′H (flavanone 3’-hydroxylase); FS (flavone synthase); FLS (flavonol synthase); UGT (UDP-glycosyltransferase). The genes encoding enzymes in gray background have been identified in G. biloba in previous studies.
